Transport in Escherichia coli 'BL21-Gold(DE3)pLysS AG'
Subsystem of iECBD_1354, a genome-scale metabolic model of Escherichia coli 'BL21-Gold(DE3)pLysS AG'. It holds 15 reactions and 14 genes.

1. Nicotinamide riboside transport
   N Ribosylnicotinamide [periplasm] => N Ribosylnicotinamide [cytosol]
   Genes: ECBD_2916

2. Octadecanoate transport via proton symport
   H+ [periplasm] + Octadecanoate (n-C18:0) [periplasm] => H+ [cytosol] + Octadecanoate (n-C18:0) [cytosol]
   Genes: ECBD_1311

3. L-gulonate transport
   L-gulonate [extracellular space] <=> L-gulonate [periplasm]
   Genes: ECBD_3378 or ECBD_2247 or ompC

4. Tetradecanoate transport via proton symport
   H+ [periplasm] + Tetradecanoate (n-C14:0) [periplasm] => H+ [cytosol] + Tetradecanoate (n-C14:0) [cytosol]
   Genes: ECBD_1309

5. Dodecanoate transport via proton symport
   Dodecanoate (n-C12:0) [periplasm] + H+ [periplasm] => Dodecanoate (n-C12:0) [cytosol] + H+ [cytosol]
   Genes: ECBD_1309

6. Myo-inositol transport
   H+ [periplasm] + Myo-Inositol [periplasm] => H+ [cytosol] + Myo-Inositol [cytosol]

7. Inositol transport in via proton symport
   H+ [extracellular space] + Myo-Inositol [extracellular space] <=> H+ [cytosol] + Myo-Inositol [cytosol]

8. Octadecenoate transport via proton symport
   H+ [periplasm] + Octadecenoate (n-C18:1) [periplasm] => H+ [cytosol] + Octadecenoate (n-C18:1) [cytosol]
   Genes: ECBD_1311

9. Glycine betaine transport via proton symport (periplasm)
   Glycine betaine [periplasm] + H+ [periplasm] <=> Glycine betaine [cytosol] + H+ [cytosol]
   Genes: ECBD_3920

10. Tricarballylate transport into periplasm
   Tricarballylate [extracellular space] => Tricarballylate [periplasm]

11. Hexadecanoate transport via proton symport
   H+ [periplasm] + Hexadecanoate (n-C16:0) [periplasm] => H+ [cytosol] + Hexadecanoate (n-C16:0) [cytosol]
   Genes: ECBD_1316

12. L-leucine transport in via sodium symport
   L-Leucine [periplasm] + Sodium [periplasm] <=> L-Leucine [cytosol] + Sodium [cytosol]
   Genes: ECBD_3260

13. 1-deoxy-d-xyluose transport
   1-deoxy-D-xylulose [extracellular space] <=> 1-deoxy-D-xylulose [periplasm]
   Genes: ECBD_3378 or ECBD_2247 or ompC

14. Chitobiose transport via PTS
   Chitobiose [periplasm] + Phosphoenolpyruvate [cytosol] => Chitobiose-6-phosphate [cytosol] + Pyruvate [cytosol]
   Genes: ECBD_1909 and ECBD_1907 and ECBD_1908 and ECBD_1266 and ECBD_1265 Closed in the default model.

15. 4-hydroxy-L-threonine transport
   4-Hydroxy-L-threonine [extracellular space] <=> 4-Hydroxy-L-threonine [periplasm]
   Genes: ECBD_3378 or ECBD_2247 or ompC